Relations of Homo sapiens COX11 in Comparative Toxicogenomics Database, through Pathway Commons
Pathway Commons computed the links between genes from records about chemicals. Many just mean that two genes share a chemical or a treatment in the cited papers.

COX11 has its expression controlled by INS [PMID 28628672]; NOG [PMID 27188386].
COX11 is affected by 2,3,7,8-tetrachlorodibenzodioxine [PMID 22574217, 23152189]; 3-isobutyl-1-methyl-7H-xanthine [PMID 28628672]; Arsenic Trioxide [PMID 22521957]; Copper [PMID 20971185]; Gold [PMID 25523186]; aflatoxin B1 [PMID 27153756]; all-trans-retinoic acid [PMID 33167477]; atrazine [PMID 22378314]; bisphenol A [PMID 28628672]; cadmium atom [PMID 21297354]; cobalt dichloride [PMID 19320972, 19376846]; copper(II) sulfate [PMID 19549813]; cyclosporin A [PMID 20106945, 25562108]; dexamethasone [PMID 28628672]; dorsomorphin [PMID 27188386]; entinostat [PMID 26272509, 27188386]; folic acid [PMID 21867686]; formaldehyde [PMID 23649840]; indometacin [PMID 28628672]; methyl methanesulfonate [PMID 23649840, 26011545]; ozone [PMID 35430440]; paracetamol [PMID 25704631, 26690555, 31059760, 33387578]; quercetin [PMID 21632981]; sodium arsenite [PMID 29319823]; sunitinib [PMID 31533062].
COX11 is affected by thapsigargin [PMID 22378314]; trichostatin A [PMID 24935251]; tunicamycin [PMID 22378314]; valproic acid [PMID 29154799]; zidovudine [PMID 16894629].